Pathway: coenzyme A biosynthesis
Organism: Streptococcus pneumoniae (strain CGSP14)

Class: Cofactor biosynthesis

Sub-pathway: CoA from (R)-pantothenate
Step 4 of 5: Phosphopantetheine adenylyltransferase, gene coaD (SPCG_1932), UniProt B2IM47, EC 2.7.7.3
  (R)-4'-phosphopantetheine + ATP + H(+) = 3'-dephospho-CoA + diphosphate [RHEA:19801]
  Cofactors: Mg(2+)
  Location: Cytoplasm
  Function: Reversibly transfers an adenylyl group from ATP to 4'-phosphopantetheine, yielding dephospho-CoA (dPCoA) and pyrophosphate.
  Evidence for the pathway: by sequence model
